MNXR183936: vinorine hydroxylase

Reaction: vinorine + Reduced flavin + O2 = vomilenine + Flavin + H2O
Not balanced or not checked.
Compounds:
- vinorine (MNXM1371436; chebi:16791), C21H22N2O2, charge 0, SMILES C/C=C1/CN2C3C[C@@H]1C1[C@@H](OC(C)=O)[C@@]4(C[C@@H]12)C3=NC1=C4C=CC=C1
- Reduced flavin (MNXM728242; seedM:cpd21035), C12H11N4O2*, charge 0, SMILES [*]N1C2=CC(C)=C(C)C=C2NC2C(=O)NC(=O)N=C21
- O2 (MNXM735438; chebi:15379), O2, charge 0, SMILES O=O
- vomilenine (MNXM726775; chebi:16408), C21H22N2O3, charge 0, SMILES C/C=C1/[C@@H](O)N2[C@H]3C[C@@H]1C1[C@@H](OC(C)=O)[C@@]4(C[C@@H]12)C3=NC1=C4C=CC=C1
- Flavin (MNXM729101; seedM:cpd11630), C12H9N4O2*, charge 0, SMILES [*]N1C2=CC(C)=C(C)C=C2N=C2C(=O)NC(=O)N=C21
- H2O (WATER; mnx:WATER), H2O, charge 0, SMILES [H]O[H]
EC numbers: 1.14.14.104 (vinorine hydroxylase)

The same reaction in each source database:
- ModelSEED rxn41250: O2 + Vinorine + Reduced flavin = H2O + H+ + Vomilenine + Flavin
